# A0A2I3BQG7
Organism: Mus musculus

Ligands in cell-cell communication lists:
1. Lcn2 (Neutrophil gelatinase-associated lipocalin): listed by OmniPath ligrecextra; PMID 17253959, 26635366